Pathway: protoporphyrin-IX biosynthesis
Organism: Clostridium perfringens (strain 13 / Type A)

Class: Porphyrin-containing compound metabolism

Sub-pathway: 5-aminolevulinate from L-glutamyl-tRNA(Glu)
Step 1 of 2: Glutamyl-tRNA reductase, gene hemA (CPE1437), UniProt P0C2E3, EC 1.2.1.70
  (S)-4-amino-5-oxopentanoate + tRNA(Glu) + NADP(+) = L-glutamyl-tRNA(Glu) + NADPH + H(+) [RHEA:12344]
  Function: Catalyzes the NADPH-dependent reduction of glutamyl-tRNA(Glu) to glutamate 1-semialdehyde (GSA).
  Evidence for the pathway: by sequence model
Step 2 of 2: Glutamate-1-semialdehyde 2,1-aminomutase, gene hemL (CPE1432), UniProt P0C2D9, EC 5.4.3.8
  (S)-4-amino-5-oxopentanoate = 5-aminolevulinate [RHEA:14265]
  Cofactors: pyridoxal 5'-phosphate
  Location: Cytoplasm
  Evidence for the pathway: by sequence model

Sub-pathway: coproporphyrinogen-III from 5-aminolevulinate
Step 2 of 4: Porphobilinogen deaminase, gene hemC (CPE1435), UniProt Q8XKG4, EC 2.5.1.61
  4 porphobilinogen + H2O = hydroxymethylbilane + 4 NH4(+) [RHEA:13185]
  Cofactors: dipyrromethane
  Function: Tetrapolymerization of the monopyrrole PBG into the hydroxymethylbilane pre-uroporphyrinogen in several discrete steps.
  Evidence for the pathway: by sequence model
